Category: DASH family
Organism: Homo sapiens
Source: HGNC, mainclass

Members (7):
- DPP10, DPP4, DPP6, DPP7, DPP8, DPP9, FAP